Myeloma Bone Disease: A Comprehensive Review
Myeloma Bone Disease: A Comprehensive Review. Shiva Kumar Reddy Mukkamalla, et al. Int J Mol Sci. 2021 Jun;22(12):6208. PMC8227693, F2

Mechanisms of myeloma-related bone disease. CFU-GM, colony forming unit—granulocyte/macrophage; RANKL, receptor-activated nuclear factor-kappa B ligand; TNF-α, tumor necrosis factor alpha; IL-6, interleukin-6; IL-3, interleukin-3; MIP-1-α (CCL3), macrophage inflammatory protein-1 alpha (C–C motif chemokine ligand 3); VEGF, vascular endothelial growth factor; DKK1, dickkopf WNT signaling pathway inhibitor 1; SFRP3, secreted frizzle related protein 3; HGF, hepatocyte growth factor; TGF-β, transforming growth factor beta; BMSC, bone marrow stromal cells.

Possible Mus musculus genes, matched automatically to the figure's text: Ccl3, Dkk1, Hgf
